A human gene variant entry

Variations
* mutations; OmimVar: 603612

Networks
* Apoptosis (nt06524)
* Necroptosis (nt06527)

Diseases
* Head and neck squamous cell carcinoma (H02610)

Name of this variant: TNFRSF10B mutation
KEGG variant 8795v1, Homo sapiens
Type: Loss of function
Gene: TNFRSF10B  TNF receptor superfamily member 10b

References
* Adams J et al. Infrequent mutation of TRAIL receptor 2 (TRAIL-R2/DR5) in transitional cell carcinoma of the bladder with 8p21 loss of heterozygosity. Cancer Lett 220:137-44 (2005) doi:10.1016/j.canlet.2004.06.052
* Pai SI et al. Rare loss-of-function mutation of a death receptor gene in head and neck cancer. Cancer Res 58:3513-8 (1998) PMID:9721851
